Curated chemical-gene interactions, Comparative Toxicogenomics Database
Organism: Homo sapiens

The compound results in increased expression of mRNA:
- DDIT3, DNAJB9, MT1A, TGFB1I1 (PMID 27511942)

The compound results in increased expression of protein:
- BECN1, CTSB, SQSTM1 (PMID 27511942)

The compound results in decreased activity of protein:
- TXN, TXNRD1 (PMID 38325586)

The compound affects the expression of mRNA:
- HSPA5 (PMID 27511942)

The compound results in increased splicing of mRNA:
- XBP1 (PMID 27511942)

Interactions in context:
- 4-phenylbutyric acid inhibits the reaction [the compound results in increased expression of BECN1 protein] (PMID 27511942)
- Acetylcysteine inhibits the reaction [the compound results in increased expression of DDIT3 mRNA] (PMID 27511942)
- Acetylcysteine inhibits the reaction [the compound affects the expression of HSPA5 mRNA] (PMID 27511942)
- the compound inhibits the reaction [Lipopolysaccharides results in increased secretion of IFNG protein] (PMID 20600710)
- the compound inhibits the reaction [Lipopolysaccharides results in increased secretion of IL1B protein] (PMID 20600710)
- Acetylcysteine inhibits the reaction [the compound results in increased expression of TGFB1I1 mRNA] (PMID 27511942)
- the compound inhibits the reaction [Lipopolysaccharides results in increased secretion of TNF protein] (PMID 20600710)
- Acetylcysteine inhibits the reaction [the compound results in increased splicing of XBP1 mRNA] (PMID 27511942)

Effects on cell and tissue processes:
- [the compound results in increased abundance of Reactive Oxygen Species] which results in increased autophagy, in Kidney Tubules, Proximal, Cell Line (PMID 27511942)
- [the compound results in increased endoplasmic reticulum unfolded protein response] which results in increased autophagy, in Kidney Tubules, Proximal, Cell Line (PMID 27511942)
- [the compound results in increased reactive oxygen species biosynthetic process] which results in increased autophagy, in Kidney Tubules, Proximal, Cell Line (PMID 27511942)
- the compound results in decreased cellular metabolic process, in Brain, Cell Line, Tumor (PMID 38325586)
- the compound results in increased endoplasmic reticulum unfolded protein response, in Kidney Tubules, Proximal, Cell Line (PMID 27511942)
- the compound results in increased necrotic cell death, in Kidney Tubules, Proximal, Cell Line (PMID 27511942)
- the compound results in increased reactive oxygen species biosynthetic process, in Neutrophils, Granulocytes (PMID 25701957)
- the compound results in increased reactive oxygen species biosynthetic process, in Kidney Tubules, Proximal, Cell Line (PMID 27511942)
- the compound affects reactive oxygen species metabolic process, in Brain, Cell Line, Tumor (PMID 38325586)
- [the compound affects reactive oxygen species metabolic process] which results in increased abundance of Reactive Oxygen Species, in Brain, Cell Line, Tumor (PMID 38325586)
- the compound affects regulation of autophagosome assembly, in Kidney Tubules, Proximal, Cell Line (PMID 27511942)
- the compound results in increased regulation of mitochondrial membrane potential, in Kidney Tubules, Proximal, Cell Line, Mitochondria (PMID 27511942)
- the compound affects regulation of SNARE complex assembly, in Kidney Tubules, Proximal, Cell Line (PMID 27511942)
- the compound results in increased release of sequestered calcium ion into cytosol by endoplasmic reticulum, in Kidney Tubules, Proximal, Cell Line (PMID 27511942)

Compound: Ethylmercury Compounds (MeSH D005035)
